Organism: Homo sapiens
Source: DisGeNet, disease

Members (3):
CCDC8, CUL7, OBSL1

Category: Miller-McKusick-Malvaux-Syndrome (3M Syndrome)